(B) The bow-tie architecture also exists at the signal transduction level
PMC1681473

Text mining of the figure suggests these Homo sapiens genes: LTA, TLR2, TLR3, TLR4, TLR7, APCS, TIRAP, MYD88, IRF3, IL6, TNF, CD4, CD6, STAT1, STAT4, STAT6, GATA3, TH
